Equation: anthranilate + NADPH + O2 + 2 H(+) = 2,3-dihydroxybenzoate + NH4(+) + NADP(+)
Left side:
- anthranilate: CHEBI:16567; formula C7H6NO2, charge -1; SMILES Nc1ccccc1C(=O)[O-]
- NADPH [NADPH(4−)]: CHEBI:57783; formula C21H26N7O17P3, charge -4; SMILES NC(=O)C1=CN([C@@H]2O[C@H](COP(=O)([O-])OP(=O)([O-])OC[C@H]3O[C@@H](n4cnc5c(N)ncnc54)[C@H](OP(=O)([O-])[O-])[C@@H]3O)[C@@H](O)[C@H]2O)C=CC1
- O2 [dioxygen]: CHEBI:15379; formula O2, charge 0; SMILES O=O
- 2 x H(+) [hydron]: CHEBI:15378; formula H, charge 1; SMILES [H+]
Right side:
- 2,3-dihydroxybenzoate: CHEBI:36654; formula C7H5O4, charge -1; SMILES O=C([O-])c1cccc(O)c1O
- NH4(+) [ammonium]: CHEBI:28938; formula H4N, charge 1; SMILES [NH4+]
- NADP(+) [NADP(3−)]: CHEBI:58349; formula C21H25N7O17P3, charge -3; SMILES NC(=O)c1ccc[n+]([C@@H]2O[C@H](COP(=O)([O-])OP(=O)([O-])OC[C@H]3O[C@@H](n4cnc5c(N)ncnc54)[C@H](OP(=O)([O-])[O-])[C@@H]3O)[C@@H](O)[C@H]2O)c1
Reaction SMILES (left to right): NC1=C(C(=O)[O-])C=CC=C1.NC(=O)C1=CN([C@@H]2O[C@H](COP(=O)([O-])OP(=O)([O-])OC[C@H]3O[C@@H](N4C=NC5=C4N=CN=C5N)[C@H](OP(=O)([O-])[O-])[C@@H]3O)[C@@H](O)[C@H]2O)C=CC1.O=O.[H+].[H+]>>O=C([O-])C1=CC=CC(O)=C1O.[H][N+]([H])([H])[H].NC(=O)C1=CC=C[N+]([C@@H]2O[C@H](COP(=O)([O-])OP(=O)([O-])OC[C@H]3O[C@@H](N4C=NC5=C4N=CN=C5N)[C@H](OP(=O)([O-])[O-])[C@@H]3O)[C@@H](O)[C@H]2O)=C1
Status: approved, chemically balanced.

Literature: PMID:6501219, PMID:3793735

Enzyme classification: EC 1.14.13.35, anthranilate 3-monooxygenase (deaminating)
Gene Ontology function: GO:0018672 anthranilate 3-monooxygenase (deaminating) activity
Cross-references: MetaCyc 1.14.13.35-RXN; KEGG R00980
Rhea entry RHEA:21236.
